Enzyme: UTP-monosaccharide-1-phosphate uridylyltransferase
EC 2.7.7.64
Class: Transferases > Transferring phosphorus-containing groups > Nucleotidyltransferases
Also called: UDP-sugar pyrophosphorylase; PsUSP

Reaction:
UTP + a monosaccharide 1-phosphate = diphosphate + UDP-monosaccharide

Reactions in KEGG:
UTP + alpha-D-Galactose 1-phosphate <=> Diphosphate + UDP-alpha-D-galactose (R00502)
UTP + alpha-D-Xylose 1-phosphate <=> Diphosphate + UDP-D-xylose (R01471)
UTP + D-Glucuronate 1-phosphate <=> Diphosphate + UDP-glucuronate (R01381)
UTP + D-Glucose 1-phosphate <=> Diphosphate + UDP-glucose (R00289)
UTP + beta-L-Arabinose 1-phosphate <=> Diphosphate + UDP-L-arabinose (R03077)
UTP + alpha-D-Aldose 1-phosphate <=> Diphosphate + UDP-sugar (R08845)

Substrates:
UTP; monosaccharide 1-phosphate

Products:
diphosphate; UDP-monosaccharide

Pathways:
Pentose and glucuronate interconversions (map00040)
Galactose metabolism (map00052)
Ascorbate and aldarate metabolism (map00053)
Amino sugar and nucleotide sugar metabolism (map00520)
O-Antigen nucleotide sugar biosynthesis (map00541)
Metabolic pathways (map01100)
Biosynthesis of secondary metabolites (map01110)

Comment:
Requires Mg2+ or Mn2+ for maximal activity. The reaction can occur in either direction and it has been postulated that MgUTP and Mg-diphosphate are the actual substrates [1,2]. The enzyme catalyses the formation of UDP-Glc, UDP-Gal, UDP-GlcA, UDP-L-Ara and UDP-Xyl, showing broad substrate specificity towards monosaccharide 1-phosphates. Mannose 1-phosphate, L-Fucose 1-phosphate and glucose 6-phosphate are not substrates and UTP cannot be replaced by other nucleotide triphosphates [1].

Orthologs:
UDP-sugar pyrophosphorylase (USP, K12447): Arabidopsis USP

History:
EC 2.7.7.64 created 2006

References:
Kotake T et al. UDP-sugar pyrophosphorylase with broad substrate specificity toward various monosaccharide 1-phosphates from pea sprouts. J Biol Chem 279:45728-36 (2004) PMID:15326166
Rudick VL and Weisman RA. Uridine diphosphate glucose pyrophosphorylase of Acanthamoeba castellanii. Purification, kinetic, and developmental studies. J Biol Chem 249:7832-40 (1974) PMID:4430676
